Organism: Podospora anserina (strain S / ATCC MYA-4624 / DSM 980 / FGSC 10383) (Pleurage anserina)

Member: Cytochrome c oxidase subunit 1, gene COI, UniProt P20681, EC 7.1.1.9
  4 Fe(II)-[cytochrome c] + O2 + 8 H(+)(in) => 4 Fe(III)-[cytochrome c] + 2 H2O + 4 H(+)(out) [RHEA:11436]
  Cofactors: heme, Cu cation
  Location: Mitochondrion inner membrane; Multi-pass membrane protein
  Evidence for the pathway: by similarity

Pathway: oxidative phosphorylation (energy metabolism) in Podospora anserina (strain S / ATCC MYA-4624 / DSM 980 / FGSC 10383) (Pleurage anserina).
